# membrane protein GlpM
KEGG ortholog K02442
Symbol: glpM

## Functional classification
* KEGG Orthology (KO) > Not Included in Pathway or Brite > Poorly characterized > General function prediction only

## Genes in model organisms
* Pseudomonas aeruginosa PAO1: glpM

## Cross-references
* COG: COG3136
